Relations of Homo sapiens BCL2A1 in Comparative Toxicogenomics Database, through Pathway Commons
Gene-to-gene relations here were derived automatically, often by joining two papers through a shared chemical. They need not mean that one gene acts on the other.

BCL2A1 has its expression controlled by TNF [PMID 30096344]; TP53 [PMID 27634759].
BCL2A1 is affected by (-)-demecolcine [PMID 23649840]; (S)-naringenin [PMID 36235125]; 1'-acetoxychavicol acetate [PMID 15905586]; 1-nitropyrene [PMID 21540303]; 2-naphthylamine [PMID 18247414]; 4-hydroxyphenyl retinamide [PMID 16230421]; 6alpha-methylprednisolone [PMID 19192274]; Arsenic Trioxide [PMID 10673743, 12130515, 15894607, 17530438, 19128835]; CGP 52608 [PMID 28238834]; Copper [PMID 30911355]; Evodiamine [PMID 15710601]; Glyphosate [PMID 31874349]; Lactic Acid [PMID 30851411]; N(alpha)-methyl-L-tryptophan [PMID 31054353]; Nicotine [PMID 18247414]; Resveratrol [PMID 17164350, 25888808]; S-(1,2-dichlorovinyl)-L-cysteine [PMID 35811015]; Vincristine [PMID 23649840]; Zinc deficiency [PMID 16979875]; aflatoxin B1 [PMID 21641981, 25378103, 27153756]; aldehyde [PMID 25014914]; all-trans-retinoic acid [PMID 10673743, 12130515, 15498508, 15894607, 16572199, 33167477]; aristolochic acid A [PMID 33212167]; azathioprine [PMID 19192274]; bathocuproine disulfonic acid [PMID 15477007].
BCL2A1 is affected by benzene [PMID 20359517]; benzo[a]pyrene [PMID 18247414, 20106945, 21632981, 27901495, 32234424]; bisphenol A [PMID 18180321, 32145629, 33312107, 36235125]; bortezomib [PMID 18223231]; butanal [PMID 26079696]; cadmium dichloride [PMID 12160620]; calcitriol [PMID 15951637, 16847355]; cannabidiol [PMID 30096889]; chelator [PMID 30911355]; cisplatin [PMID 19561079, 27392435, 27594783]; copper(II) oxide [PMID 22077320]; copper(II) sulfate [PMID 19549813]; crocidolite asbestos [PMID 25351596]; curcumin [PMID 16219905, 17596214]; dichloromethane [PMID 20359517]; diclofenac [PMID 19192274]; diosgenin [PMID 16331273]; doxorubicin [PMID 29803840]; eriodictyol [PMID 20438634]; ethyl methanesulfonate [PMID 23649840]; ethylbenzene [PMID 20359517]; fenofibrate [PMID 20520642]; gold molecular entity [PMID 30096344]; guggulsterone [PMID 15322087]; imidazopyrazole [PMID 30388846].
BCL2A1 is affected by indole-3-methanol [PMID 15811958]; indometacin [PMID 17054584]; ionomycin [PMID 15477007, 25613284]; iron(2+) sulfate (anhydrous) [PMID 21540303]; kaempferol [PMID 20438634]; kojic acid [PMID 16595896]; lipopolysaccharide [PMID 15860229, 21540303, 35811015]; lonafarnib [PMID 15090542]; maneb [PMID 18266926]; melphalan [PMID 22363485]; methotrexate [PMID 17696278, 19192274, 25575725]; methyl methanesulfonate [PMID 23649840]; methylisothiazolinone [PMID 31629900]; methylselenol [PMID 19625696]; nickel atom [PMID 24768652, 25583101]; nickel dichloride [PMID 17312168]; nickel sulfate [PMID 16780908]; o-xylene [PMID 20359517]; ozone [PMID 23033980]; paraquat [PMID 18056701, 18266926, 18836921]; pentanal [PMID 26079696]; peptidoglycan [PMID 15860229]; phorbol 13-acetate 12-myristate [PMID 15477007, 16979875, 20438634, 25613284]; piroxicam [PMID 19192274]; prednisolone [PMID 19192274].
BCL2A1 is affected by propanal [PMID 26079696]; protein kinase inhibitor [PMID 28003376]; pyrrolidine dithiocarbamate [PMID 15477007]; quercetin [PMID 20438634]; romidepsin [PMID 18223231]; silicon dioxide [PMID 21540303, 22300531, 22431001, 23806026, 25351596, 25895662]; silver molecular entity [PMID 30096344]; sodium arsenite [PMID 12016162, 29049844]; sodium aurothiomalate [PMID 19192274]; sulforaphane [PMID 26833863]; tamibarotene [PMID 15498508]; toluene [PMID 20359517, 28245982]; trichloroethene [PMID 20359517, 33387578]; vorinostat [PMID 15897598]; withaferin A [PMID 20438634]; zerumbone [PMID 16007145]; zinc dichloride [PMID 21540303]; zoledronic acid [PMID 19036117].
BCL2A1 is in a complex with RORA.